5-Phenyl-1,3-oxazinane-2,4-dione (cpd16402) in ModelSEED biochemistry

formula C10H9NO3, charge 0, mass 191.0; SMILES O=C1NC(=O)C(c2ccccc2)CO1; InChIKey YPIQXPKZXKWWSZ-UHFFFAOYSA-N

KEGG C16596

Formed in:
- NAD + 4-Hydroxy-5-phenyltetrahydro-1,3-oxazin-2-one => NADH + H+ + 5-Phenyl-1,3-oxazinane-2,4-dione (rxn11838, EC 1.1.1.1)
Consumed in:
- 5-Phenyl-1,3-oxazinane-2,4-dione => 3-Carbamoyl-2-phenylpropionic acid (rxn11839)
- H2O + 5-Phenyl-1,3-oxazinane-2,4-dione <=> H+ + 3-Carbamoyl-2-phenylpropionic acid (rxn12037)